Xylulose
Mus musculus, Comparative Toxicogenomics Database, MeSH D014996

Effects on cell and tissue processes:
- [Glyphosate affects carbohydrate metabolic process] which results in decreased abundance of Xylulose, in Testis (PMID 37087751)
